Pathway figure: PAR4-mediated signal transduction
Paper: Beyond Anticoagulation: A Comprehensive Review of Non-Vitamin K Oral Anticoagulants (NOACs) in Inflammation and Protease-Activated Receptor Signaling. Shirin Jannati, et al. Int J Mol Sci. 2024 Aug;25(16). PMC11355043, F4
Possible Homo sapiens genes, matched automatically to the figure's text: NR1I2, JTB, PAWR, F2RL3, PWAR4, KRAS, HRAS, NRAS, GNA12, GNA13, ATF6B, HSPG2, PLCE1, PLCZ1, PLCB1, PLCB2, PLCB3, PLCB4, PLCD1, PLCD3, PLCD4, PLCG1, PLCG2, MAP2K7, MAP2K1, MAP2K2, RHOA, MAPK3, MAPK1, PRRT2, PRKCA, PRKCB, PRKCD, PRKCE, PRKCG, PRKCH, PRKCI, PRKCQ, PRKCZ, PRKD3

Caption: Schematic representation of PAR4-mediated signal transduction. PAR4 can activate signaling pathways involving Gα12/13 and Gαq. Gα12/13 prompts RhoGEFs to activate RhoA, while Gαq -Phospholipase C- β (PLC- β) leads to downstream effects such as upregulation of inositol triphosphate (IP3) and diacylglycerol (DAG), resulting in calcium alterations and PKC upregulation, which ultimately leads to activation of the NF-κB signaling pathway. Additionally, β-arrestin can facilitate ERK1/2 phosphorylation but has inhibitory effects on PKC. Thrombin, known for its ability to cleave PAR4, can influence these pathways, therefore dabigatran (thrombin inhibitor) can modulate signal transduction by attenuating thrombin’s effects. As seen, PAR4 activation can cause physiological alterations such as inflammatory and immune response, endothelial barrier dysfunction, and platelet activation
